Pathway figure: Carbohydrate‐mediated folding in the endoplasmic reticulum
Paper: Production of complex viral glycoproteins in plants as vaccine immunogens. Emmanuel Margolin, et al. Plant Biotechnol J. 2018 Sep;16(9):1531-1545. PMC6097131, F3

Caption: Carbohydrate‐mediated folding in the endoplasmic reticulum. Following translation, the nascent protein (red) enters into the endoplasmic reticulum (ER) through a translocon pore (SEC61) where it sequentially interacts with a network of chaperones and enzymes to acquire its correct higher order structure. During entry into the ER, the oligosaccharyltransferase complex (OST) transfers a preformed Glc3Man9 NAc2 glycan precursor to the Asn of the Asn‐X‐Ser/Thr motif in the polypeptide chain. The two outermost glucose residues are then sequentially removed by glucosidase I (G‐I) and glucosidase II (G‐II) signalling entry of the resulting monoglucosylated (GlcMan9 NAc2) protein into the calnexin (CNX)/calreticulin (CRT) folding cycle. Calnexin is the membrane‐bound homologue of calreticulin and preferentially interacts with nascent proteins associated with the ER membrane (only calreticulin is indicated in this diagram for the sake of simplicity). This interaction with CNX/CRT facilitates the co‐ordinated activities of other chaperones such as the oxidoreductase ERp57 to further assist with folding. Incorrectly folded proteins are reglucosylated by UDP‐glucose:glycoprotein glucosyltransferase (UGGT) signalling their re‐entry into the CNX/CRT folding cycle to undergo another round of chaperone‐mediated folding. In contrast, correctly folded proteins are acted on by G‐II, resulting in the removal of their remaining glucose residue. This signals release from the CNX/CRT pathway enabling export of the protein into the Golgi. Glycoproteins may undergo several rounds of chaperone‐mediated folding to assume the correct quaternary structure before continuing along the secretory pathway. In contrast, terminally misfolded glycoproteins are targeted for proteolytic degradation via the endoplasmic reticulin‐associated degradation (ERAD) pathway.
